SUCO related genes involved in the cell cycle pathway
SUCO as a Promising Diagnostic Biomarker of Hepatocellular Carcinoma: Integrated Analysis and Experimental Validation. Chaosen Yue, et al. Med Sci Monit. 2019;25:6292-6303. PMC6716297, Figure 7

SUCO related genes involved in the cell cycle pathway. Red represents SUCO related genes identified based on TCGA and GSE62232 database.

Automatic matches of the figure's words to Homo sapiens gene names (unchecked): SMC3, E2F4, STAG1, RAD21, SMAD4, MDM2, SKP2, BUB1, BUB3, PCNA, CDC25A, CDK2, CDK7, CDC6, CDC45, MYT1, CDH1, E2F1, DBF4, ORC3, CDC20
